Relations of Homo sapiens WTIP in Comparative Toxicogenomics Database, through Pathway Commons

WTIP is affected by Licochalcone B [PMID 33647349]; aflatoxin B1 [PMID 30157460]; aristolochic acid A [PMID 33212167]; benzo[a]pyrene [PMID 27901495]; cadmium dichloride [PMID 26472689]; carbamazepine [PMID 25979313]; cisplatin [PMID 27392435]; leptomycin B [PMID 14736876]; niclosamide [PMID 36318118]; tris(2-butoxyethyl) phosphate [PMID 29024780]; valproic acid [PMID 29154799].